PrpR regulon
Escherichia coli K-12 MG1655, RegulonDB 14.5

The "Propionate Regulator," PrpR, is a transcription factor that controls expression of genes involved in catabolism of propionate. It is negatively autoregulated, sensitive to catabolite control, and coordinately activates transcription of a divergent operon related to propionate catabolism. Synthesis of this operon is induced when E. coli is grown in the absence of glucose or glycerol. PrpR belongs to the NtrC family of activators, which interact directly with the RpoN RNA polymerase PrpR is a σ54-dependent activator and belongs to the AAA+ superfamily of mechano-chemical ATPases. It consists of three domains, an amino-terminal domain involved in effector recognition, a catalytic domain, and a carboxy-terminal DNA-binding domain. This regulator binds to a palindromic sequence (5'-GTTTCAT-10n-ATGAAAC-3') that overlaps prpRp.

Encoded by: prpR
Also called: YahP; PrpR
Active forms: DNA-binding transcriptional dual regulator PrpR-(2S,3S)-2-methylcitrate
Effectors that activate it: (2S,3S)-2-methylcitrate
Regulator type: transcription factor
Targets: 5 genes (4 activated, 1 repressed, 0 both)
Sequences: binding site in capitals, flanks in lower case

Regulated transcription units and genes:
- prpR (promoter prpRp, sigma70): prpR, DNA-binding transcriptional dual regulator PrpR
    repressor when bound to (2S,3S)-2-methylcitrate, site gcaaatatgcGTTTCAGTTAACGTTTCAGGCAATgtttcaccgc at -61.5 from the transcription start; weak evidence (a person inferred or reviewed a computer inference of sequence function based on similarity to a consensus sequence.). PMID 15805526
    repressor when bound to (2S,3S)-2-methylcitrate, site gtttcaccgcGTTTCATTGCAACAATTATGAAACaagactaaac at -27.5 from the transcription start; weak evidence (a person inferred or reviewed a computer inference of sequence function based on similarity to a consensus sequence.; gene expression analysis). PMID 15805526
- prpBCDE (promoter prpBp, sigma54): prpB, 2-methylisocitrate lyase; prpC, 2-methylcitrate synthase; prpD, 2-methylcitrate dehydratase; prpE, propionyl-CoA synthetase
    activator when bound to (2S,3S)-2-methylcitrate, site gtttagtcttGTTTCATAATTGTTGCAATGAAACgcggtgaaac at -147.5 from the transcription start; weak evidence (a person inferred or reviewed a computer inference of sequence function based on similarity to a consensus sequence.; gene expression analysis). PMID 15805526
    activator when bound to (2S,3S)-2-methylcitrate, site gcggtgaaacATTGCCTGAAACGTTAACTGAAACgcatatttgc at -113.5 from the transcription start; weak evidence (a person inferred or reviewed a computer inference of sequence function based on similarity to a consensus sequence.). PMID 15805526
